A lipid-related gene of Caenorhabditis elegans (LIPID MAPS Proteome Database).

Similarity: Belongs to the phospholipase A2 family. {ECO:0000305}.
Subcellular Location: Secreted {ECO:0000305}.
GO function: phospholipase A2 activity (IEA)
GO process: lipid catabolic process (IEA); phospholipid metabolic process (IEA)
GO component: extracellular region (IEA)
Domains: Phospholipase A2 domain; Phospholipase A2, active site

Together, these records describe CELE_Y52B11A.8, Protein Y52B11A.8 (Caenorhabditis elegans).